Organism: Campylobacter concisus (strain 13826)

Sub-pathway: CoA from (R)-pantothenate
Step 4 of 5: Phosphopantetheine adenylyltransferase, gene coaD (Ccon26_09930), UniProt A7ZDJ9, EC 2.7.7.3
  (R)-4'-phosphopantetheine + ATP + H(+) = 3'-dephospho-CoA + diphosphate [RHEA:19801]
  Cofactors: Mg(2+)
  Location: Cytoplasm
  Evidence for the pathway: by sequence model

Pathway: coenzyme A biosynthesis (cofactor biosynthesis) in Campylobacter concisus (strain 13826).
